Caption: Schematic representations of BH-EGCG&NAC@MM nanosystem for inflammatory diseases' theranostics. (A) Scheme displaying the preparation of BH-EGCG@MM and BH-EGCG&NAC@MM using extrusion method. (B) The response mechanism of BH-EGCG toward ROS. (C) Scheme showing multiple actions of BH-EGCG&NAC@MM, including diagnosis of ConA-induced autoimmune hepatitis and CAR-induced hind paw edema via NIR fluorescent imaging and optoacoustic imaging, and efficient therapy of ConA-induced acute autoimmune hepatitis and CAR-induced hind paw edema via inhibiting NF-κB pathway and suppressing NLRP3 inflammasome formation.
Paper: Targeted and activatable nanosystem for fluorescent and optoacoustic imaging of immune-mediated inflammatory diseases and therapy via inhibiting NF-κB/NLRP3 pathways. Lihe Sun, et al. Bioact Mater. 2022 Apr;10:79-92. PMC8637343, F1
Pathway figure: Targeted and activatable nanosystem for fluorescent and optoacoustic imaging of immune-mediated inflammatory diseases and therapy via inhibiting NFKB/NLRP3 pathways
